Reaction: PMF [side 1] + Tyrosyl-Phenylalanyl-Tyrosine [side 1] = PMF [side 2] + Tyrosyl-Phenylalanyl-Tyrosine [side 2]
Mass and charge balanced. Transport between compartments.

The same reaction in each source database:
- BiGG: H+ [cytosol] + Tyrosyl-Phenylalanyl-Tyrosine [cytosol] = H+ [extracellular] + Tyrosyl-Phenylalanyl-Tyrosine [extracellular]

Names: Transport of TyrPhetyr, Extracellular

Source identifiers: BiGG TYRPHETYRt
MetaNetX MNXR163148
